Reaction: NADH (MNXM10) + Eicosanal (MNXM51868) = dehydroabietadienol (MNXM738350) + NAD(+) (MNXM8)
Not balanced or not checked.
Compounds:
- NADH (MNXM10; chebi:57945), C21H27N7O14P2, charge -2, SMILES NC(=O)C1=CN([C@@H]2O[C@H](COP(=O)([O-])OP(=O)([O-])OC[C@H]3O[C@@H](N4C=NC5=C4N=CN=C5N)[C@H](O)[C@@H]3O)[C@@H](O)[C@H]2O)C=CC1
- Eicosanal (MNXM51868; chebi:196292), C20H40O, charge 0, SMILES CCCCCCCCCCCCCCCCCCCC=O
- dehydroabietadienol (MNXM738350; metacycM:CPD-8722), C20H30O, charge 0, SMILES CC(C)C1=CC=C2C(=C1)CCC1[C@](C)(CO)CCC[C@]21C
- NAD(+) (MNXM8; chebi:57540), C21H26N7O14P2, charge -1, SMILES NC(=O)C1=CC=C[N+]([C@@H]2O[C@H](COP(=O)([O-])OP(=O)([O-])OC[C@H]3O[C@@H](N4C=NC5=C4N=CN=C5N)[C@H](O)[C@@H]3O)[C@@H](O)[C@H]2O)=C1

The same reaction in each source database:
- ModelSEED: NAD + 11 H+ + dehydroabietadienol = NADH + eicosanal

Names: alcohol dehydrogenase [NAD(P)+]; ALCOHOL-DEHYDROGENASE-NADP+-RXN.c.metaexp.CPD-7882_CPD-8722_NAD_NADH; alcohol dehydrogenase [NAD(P)]; alcohol:NAD(P)+ oxidoreductase; aldehyde reductase (NADPH/NADH); retinal reductase; alcohol dehydrogenase [NAD(P)(+)]
EC numbers: 1.1.1.71 (alcohol dehydrogenase [NAD(P)(+)])
Source identifiers: ModelSEED rxn36158
MetaNetX MNXR181485
